superpathway of taurine degradation

Organisms with evidence: Paracoccus denitrificans PD1222, Bilophila wadsworthia, Rhodococcus opacus, Paracoccus denitrificans, Klebsiella oxytoca, Castellaniella denitrificans, Roseovarius nubinhibens ISM, Desulfonispora thiosulfatigenes, Fructilactobacillus sanfranciscensis, Clostridium acetobutylicum, Escherichia coli str. K-12 substr. MG1655, Mycoplasmoides pneumoniae M129, Chlamydomonas reinhardtii, Thermotoga maritima, Salmonella enterica subsp. enterica serovar Typhimurium str. LT2, Clostridium kluyveri, Methanosarcina thermophila
Source: MetaCyc
The source copy stores no step order; order and directions below are inferred from shared metabolites.

Identifier: PWY-1541
Pathway class: Taurine Degradation
Sub-pathways: sulfoacetaldehyde degradation I
Expected taxonomic range: Bacteria
Key reactions: sulfoacetaldehyde acetyltransferase

Reactions in order:
1. pyruvate + taurine <=> L-alanine + sulfoacetaldehyde (EC 2.6.1.77; TAURINE-AMINOTRANSFERASE-RXN)
   enzyme: taurine—pyruvate aminotransferase [Paracoccus denitrificans], encoded by tpa (Pden_4273)
   enzyme: taurine:pyruvate aminotransferase [Bilophila wadsworthia], encoded by tpa (Q9APM5); cofactors: pyridoxal 5'-phosphate
   enzyme: taurine-pyruvate aminotransferase, gene not recorded
   enzyme: taurine:pyruvate aminotransferase, gene not recorded
   enzyme: taurine:pyruvate aminotransferase [Rhodococcus opacus], encoded by tpa; located in cytosol
2. an oxidized unknown electron carrier + H2O + taurine => ammonium + a reduced unknown electron carrier + sulfoacetaldehyde (EC 1.4.99.2; TAURINE-DEHYDROGENASE-RXN)
   enzyme: taurine dehydrogenase, gene not recorded (protein taurine dehydrogenase subunit + taurine dehydrogenase subunit)
   enzyme: taurine dehydrogenase [Paracoccus denitrificans], encoded by tauY, tauX
3. taurine + 2-oxoglutarate <=> L-glutamate + sulfoacetaldehyde (EC 2.6.1.55; RXN-2301)
   enzyme: taurine:2-oxoglutarate aminotransferase [Klebsiella oxytoca], encoded by toa (D3UB67)
   enzyme: taurine:α-ketoglutarate aminotransferase, gene not recorded; cofactors: pyridoxal 5'-phosphate; inhibited by Hg2+, L-cycloserine, hydroxylamine
4. sulfoacetaldehyde + phosphate => H+ + acetyl phosphate + sulfite (EC 2.3.3.15; RXN-2364)
   enzyme: sulfoacetaldehyde acetyltransferase, gene not recorded (protein sulfoacetaldehyde acetyltransferase subunit); cofactors: thiamine diphosphate, Mg2+
   enzyme: sulfoacetaldehyde acetyltransferase, gene not recorded (protein sulfoacetaldehyde acetyltransferase subunit)
   enzyme: sulfoacetaldehyde acetyltransferase [Castellaniella denitrificans], encoded by xsc (Q84H44); cofactors: Mg2+, thiamine diphosphate
   enzyme: sulfoacetaldehyde acetyltransferase [Roseovarius nubinhibens], encoded by xsc (ISM_10690)
   enzyme: sulfoacetaldehyde acetyltransferase [Desulfonispora thiosulfatigenes], encoded by xsc (Q93PS3); located in cytosol
   enzyme: sulfoacetaldehyde acetyltransferase [Paracoccus denitrificans], encoded by xsc
   enzyme: sulfoacetaldehyde acetyltransferase [Rhodococcus opacus], encoded by xsc; located in cytosol
   follows step 1, 2
5. acetyl phosphate + coenzyme A <=> phosphate + acetyl-CoA (EC 2.3.1.8; PHOSACETYLTRANS-RXN)
   enzyme: phosphotransacetylase [Lactobacillus sanfranciscensis], encoded by pta (Q9F1X6)
   enzyme: phosphotransacetylase [Clostridium acetobutylicum], encoded by pta (CA_C1742); activated by K+, ammonium; inhibited by Na+
   enzyme: phosphate acetyltransferase [Escherichia coli], encoded by pta (b2297); activated by phosphoenolpyruvate, pyruvate; inhibited by NADH (noncompetitive), pyruvate, NADPH (noncompetitive), phosphoenolpyruvate, ATP (noncompetitive), ADP (noncompetitive); located in cytosol
   enzyme: phosphotransacetylase, gene not recorded; cofactors: K+; inhibited by phosphate, Na+, sulfate, arsenate
   enzyme: phosphate acetyltransferase [Mycoplasma pneumoniae], encoded by pta (MPN_428); located in cytosol
   enzyme: phosphotransacetylase, gene not recorded
   enzyme: phosphate acetyltransferase [Paracoccus denitrificans], encoded by pta (P39197)
   enzyme: phosphate acetyltransferase, gene not recorded
   enzyme: phosphate acetyltransferase [Roseovarius nubinhibens], encoded by pta (A3SR26)
   enzyme: phosphate acetyltransferase [Escherichia coli], encoded by eutD (b2458); activated by pyruvate; located in cytosol
   enzyme: phosphate acetyltransferase [Chlamydomonas reinhardtii], encoded by PAT2 (A8IZZ9); located in chloroplast
   enzyme: phosphate acetyltransferase [Thermotoga maritima], encoded by pta (TM_1130); activated by Mg2+, ammonium chloride; inhibited by ammonium sulfate; located in cytosol
   enzyme: phosphate acetyltransferase [Salmonella enterica], encoded by pduL (STM2047)
   enzyme: phosphate acetyltransferase [Clostridium kluyveri], encoded by pta (A5N801)
   enzyme: phosphate acetyltransferase [Methanosarcina thermophila], encoded by pta; located in plasma membrane
6. taurine + 2-oxoglutarate + oxygen => H+ + sulfite + 2-aminoacetaldehyde + succinate + CO2 (EC 1.14.11.17; RXN0-299)
   enzyme: α-ketoglutarate-dependent taurine dioxygenase [Escherichia coli], encoded by tauD (b0368); cofactors: Fe2+; activated by L-ascorbate; inhibited by Ni2+, N-oxalylglycine (competitive), Zn2+, EDTA, Co2+, Cu2+; located in cytosol

Genes (10): tpa, tauY, tauX, toa, xsc, pta, eutD, PAT2, pduL, tauD
